EC 3.4.22.15: cathepsin L (BRENDA) (part 10 of 22)

Inhibitors (-) (continued):
- Nalpha-[(3-tert-butyl-1-methyl-1H-pyrazol-5-yl)carbonyl]-N-(cyanomethyl)-3-methyl-L-phenylalaninamide (pH and temperature not specified in the publication); Homo sapiens [Asaad 2009]
- Nalpha-[(benzyloxy)carbonyl]-N-[(1R)-1,2-diamino-2-oxoethyl]-L-phenylalaninamide; Homo sapiens [Torkar 2013]
- Nalpha-[(benzyloxy)carbonyl]-N-[(3S)-7-[(6-[(2Z)-3,3-dimethyl-5-sulfo-2-[(2E,4E)-5-(1,3,3-trimethyl-5-sulfo-2,3-dihydro-1H-indol-2-yl)penta-2,4-dien-1-ylidene]-2,3-dihydro-1H-indol-1-yl]hexanoyl)amino]-2-oxo-1-(2,3,5,6-tetrafluoro-4-[[2-([[1-(2-[(3E)-3-(5-sulfo-2,3-dihydro-1H-indolium-1-ylidene)-6-(5-sulfo-2,3-dihydro-1H-indol-1-yl)-3H-xanthen-9-yl]benzene-1-sulfonyl)piperidin-4-yl]carbonyl]amino)ethyl]carbamoyl]phenoxy)heptan-3-yl]-L-phenylalaninamide; Homo sapiens [Dana 2019]
- naphthalene-2-carboxylic acid ((S)-2-naphthalen-2-yl-1-[(S)-3-oxo-1-(pyridine-2-sulfonyl)azepan-4-ylcarbamoyl]ethyl)amide; Homo sapiens [Marquis 2005]
- naphthoic-1-carboxylic acid ((S)-1-[3-oxo-1-(pyridine-2-sulfonyl)azepan-4-ylcarbamoyl]-3-methyl-butyl)amide; Homo sapiens [Marquis 2005]
- NEM; Rattus norvegicus, Paramecium tetraurelia, Oncorhynchus keta [Kirschke 1977, V÷lkel 1996, Yamashita 1990]
- NEM (40.84% inhibition at 0.1 mM); Misgurnus mizolepis [Ahn 2010]
- Ni2+ (complete inhibition at 1 mM); Hypophthalmichthys molitrix [Liu 2006b]
- nicotinyl-leucyl-leucyl-leucinal; Rattus norvegicus [Ito 2009]
- OC-1DELTAD86 0.002 mM; Meloidogyne incognita [Shingles 2007]
- ortho-aminobenzoic acid-LFEKQ-N-[2,4-dinitrophenyl]ethylenediamine; Homo sapiens [Coppini 2010]
- ortho-aminobenzoic acid-VLFEKKQ-N-[2,4-dinitrophenyl]ethylenediamine; Homo sapiens [Coppini 2010]
- ortho-aminobenzoic acid-VLFEKKVYLQ-N-[2,4-dinitrophenyl]ethylenediamine (efficient cathepsin L inhibitor); Homo sapiens [Coppini 2010]
- ortho-aminobenzoic acid-VLFEKQ-N-[2,4-dinitrophenyl]ethylenediamine; Homo sapiens [Coppini 2010]
- p-21s (c-Ha-ras gene product); Rattus norvegicus [Hiwasa 1988]
- p-21s (c-Ha-ras proteins produced by Escherichia coli potent inhibitor); Rattus norvegicus [Hiwasa 1987]
- p-hydroxymercuribenzoate; Paramecium tetraurelia [V÷lkel 1996]
- p41 fragment; Homo sapiens [Novinec 2007]
- p41-fragment-human (64 residues present in the p41 form of the human major histocompatibility complex II (MHCII)-associated invariant chain); Homo sapiens, Mus musculus [Mihelic 2008]
- p41-fragment-mouse (64 residues present in the p41 form of the murine major histocompatibility complex II (MHCII)-associated invariant chain); Mus musculus [Mihelic 2008]
- P41icf synthesis and NMR structure of the potent inhibitor; Homo sapiens [Chiva 2003]
- PCMB; Cyprinus carpio, Rattus norvegicus, Oncorhynchus keta [Aranishi 1997, Kirschke 1977, Reddy 1992, Yamashita 1990]
- pefabloc (78.43% residual activity at 2 mg/ml); Dosidicus gigas [Cardenas-Lopez 2009]
- pefabloc (about 30% inhibition at 1 mM); Decapterus maruadsi [Zhong 2012]
- pepstatin (0.01 mM, 90% residual activity); Clostridioides difficile [Janoir 2007]
- pepstatin (58.06% residual activity at 0.001 mg/ml); Dosidicus gigas [Cardenas-Lopez 2009]
- pepstatin A (21.54% inhibition at 0.1 mM); Misgurnus mizolepis [Ahn 2010]
- Phe-Tyr-(OBut)-COCHO (potent, reversible, synthetic peptidyl inhibitor of cathepsin L); Homo sapiens [Shenoy 2011]
- Phe-Tyr-(tert-Bu)-diazomethylketone (irreversible inhibitor that can inactivate cathepsin L at micromolar concentrations); Homo sapiens [Shenoy 2011]
- Phenylbutazone (noncompetitive inhibitor); Capra hircus [Raghav 1993]
- phenylmethanesulfonyl fluoride; Homo sapiens [Crawford 1988]
- phenylmethylsulfonyl fluoride (10 mM, less than 10% residual activity); Clostridioides difficile [Janoir 2007]
- phenylmethylsulfonyl fluoride (10.6% inhibition at 0.1 mM); Misgurnus mizolepis [Ahn 2010]
- PMSF (37.5% inhibition at 5 mM); Haliotis discus hannai [Shen 2015]
- PMSF (low inhibition); Clonorchis sinensis [Ma 2019]
- propeptide; Paramecium tetraurelia [V÷lkel 1996]
- Protein C inhibitor (inhibits cathepsin L with an inhibition rate (k2) of 30000 0 M-1 s-1); Homo sapiens [Fortenberry 2010]
- quercetin; Leishmania mexicana [de Sousa 2015]
- quinoline-2-carboxylic acid ((S)-1-[3-oxo-1-(pyridine-2-sulfonyl)azepan-4-ylcarbamoyl]-3-methyl-butyl)amide; Homo sapiens [Marquis 2005]
- quinoline-8-carboxylic acid ((S)-1-[3-oxo-1-(pyridine-2-sulfonyl)azepan-4-ylcarbamoyl]-3-methyl-butyl)amide; Homo sapiens [Marquis 2005]
- RFLRW (0.05 mM, 21% inhibition); Homo sapiens [Brinker 2000]
- RFLYR (0.05 mM, 64% inhibition); Homo sapiens [Brinker 2000]
- RKLFL (0.05 mM, 79% inhibition); Homo sapiens [Brinker 2000]
- RKLLW-NH2 (IC50: 0.0006 mM); Homo sapiens [Brinker 2000]
- RKLWD-NH2 (IC50: 0.014 mM); Homo sapiens [Brinker 2000]
- RKLWF (0.05 mM, 52% inhibition); Homo sapiens [Brinker 2000]
- RKLWL-NH2 (IC50: 0.0008 mM); Homo sapiens [Brinker 2000]
- RKLWV (0.05 mM, 41% inhibition); Homo sapiens [Brinker 2000]
- RLLLW (0.05 mM, 75% inhibition); Homo sapiens [Brinker 2000]
- RLLYW (0.05 mM, 29% inhibition); Homo sapiens [Brinker 2000]
- RRFYV (0.05 mM, 24% inhibition); Homo sapiens [Brinker 2000]
- RRLTW (0.05 mM, 38% inhibition); Homo sapiens [Brinker 2000]
- RRYLB (0.05 mM, 33% inhibition); Homo sapiens [Brinker 2000]
- RWLTL (0.05 mM, 61% inhibition); Homo sapiens [Brinker 2000]
- RWLYL (0.05 mM, 65% inhibition); Homo sapiens [Brinker 2000]
- S-(2-oxo-1-phenylpyrrolidin-3-yl) 2-[(2S)-2-[(tert-butoxycarbonyl)amino]-3-(1H-indol-3-yl)propanoyl]hydrazinecarbothioate; Homo sapiens [Myers 2008]
- S-[2-(3,4-dihydroquinolin-1(2H)-yl)-2-oxoethyl] 2-[(2S)-2-[(tert-butoxycarbonyl)amino]-3-(1H-indol-3-yl)propanoyl]hydrazinecarbothioate; Homo sapiens [Myers 2008]
- S-[2-[(2-ethylphenyl)amino]-2-oxoethyl] 2-[(2S)-2-[(tert-butoxycarbonyl)amino]-3-(1H-indol-3-yl)propanoyl]hydrazinecarbothioate; Homo sapiens [Myers 2008, Kishore Kumar 2010]
- S-[2-[(2-ethylphenyl)amino]-2-oxoethyl] 2-[(2S)-2-[(tert-butoxycarbonyl)amino]-3-(1H-indol-3-yl)propanoyl]hydrazinecarbothioate (CID16725315, slowly reversible inhibition); Homo sapiens [Huryn 2009]
- S-[2-[(2-ethylphenyl)amino]-2-oxoethyl] 2-[(2S)-2-[(tert-butoxycarbonyl)amino]-3-(1H-indol-3-yl)propanoyl]hydrazinecarbothioate (slow binding and slowly reversible inhibitor. 7- to 151fold greater selectivity towards cathepsin L then papain and cathepsins B, K, V, and S with no activity against cathepsin G. Inhibitor lacks toxicitiy in human aortic endothelial cells and inhibits in vitro propagation of Plasmodium falciparum with an IC50 value of 15.4 microM and of Leishmania major with an IC50 value of 12.5 microM); Homo sapiens [Shah 2008]
- S-[2-[(2-ethylphenyl)amino]-2-oxoethyl] 2-[(2S)-2-[(tert-butoxycarbonyl)amino]-3-phenylpropanoyl]hydrazinecarbothioate; Homo sapiens [Myers 2008]
- salicylic acid (and its m-analogs and p-analogs); Capra hircus [Raghav 1993]
- SDS (6.53% residual activity at 0.05% (w/v)); Patiria pectinifera [Lee 2012]
- serpin B3 (about 35% inhibition at 7.5 nM, the presence of heparin accelerates inhibition of cathepsin L by serpin B3 (4.1fold increase in rate of inhibition)); Homo sapiens [Higgins 2010]
- serpin B4 (about 70% inhibition at 100 nM, the presence of 50 nM heparin accelerates inhibition of cathepsin L by serpin B4 (4.1fold increase in rate of inhibition)); Homo sapiens [Higgins 2010]
- SnCl2 < (partial); Cyprinus carpio [Aranishi 1997]
- soluble type I collagen (inhibitory against cathepsin L, Ki is 0.36 mg/ml, collagen is also a substrate for the enzyme); Homo sapiens [Korenc 2015]
- Soybean trypsin inhibitor (63.12% residual activity at 0.05 mg/ml); Dosidicus gigas [Cardenas-Lopez 2009]
- Stefin A; Homo sapiens [Novinec 2007]
- Stefin B (a potent cathepsin L inhibitor, colorectal carcinoma cells reveal only very faint amounts of immunolabeled stefin B within their nuclei, while it is prominently present within the cytoplasm of Caco-2 and SW-620 cells, and mostly associated with the cytoplasmic face of vesicles in HCT-116 cells); Homo sapiens [Tamhane 2016]
- tert-butyloxycarbonyl-Lys(epsilon-9-fluorenylmethoxycarbonyl)-Leu-Tyr-CHN2; Homo sapiens [Crawford 1988]
- tert-butyloxycarbonyl-Lys-Leu-Tyr-CHN2; Homo sapiens [Crawford 1988]
- tert-butyloxycarbonyl-Val-Lys(epsilon-benzyloxycarbonyl)-Leu-Tyr-CHN2; Homo sapiens [Crawford 1988]
- testican-1 (strong competitive inhibitor, inhibition is independent of its chondroitin sulfate chains and is effective at both pH 5.5 and pH 7.2, does not inhibit the structurally related lysosomal cysteine protease cathepsin B); Homo sapiens [Bocock 2003]
- tetrahydrorobustaflavone (uncompetitive inhibitor); Leishmania mexicana [de Sousa 2015]
- Tg1 domain of testican-1; Homo sapiens [Novinec 2007]
- thyroglobulin type-1 domain; Homo sapiens [Meh 2005]
- TLCK (10 mM, less than 10% residual activity); Clostridioides difficile [Janoir 2007]
- tosyl phenylalanyl chloromethylketone (66.63% residual activity at 0.1 mg/ml); Dosidicus gigas [Cardenas-Lopez 2009]
- tosyl-Lys-CH2Cl; Cavia porcellus, Oryctolagus cuniculus, Rattus norvegicus, Papio ursinus, Paramecium tetraurelia [McDonald 1988, Mason 1984, Okitani 1980, Kirschke 1977, Coetzer 1995, V÷lkel 1996]
- tosyl-Phe-CH2Cl; Rattus norvegicus, Papio ursinus [Kirschke 1977, Coetzer 1995]
- toxostatin (endogenous inhibitor, acts both on cathepsin L and cathepsin B in the nanomolar range); Toxoplasma gondii [Huang 2009]
- TPCK (strong inhibition); Clonorchis sinensis [Ma 2019]
- trans-epoxysuccinyl-L-leucylamido-(4-guanidino)butane; Gallus gallus, Bos taurus, Homo sapiens, Oryctolagus cuniculus, Ovis aries, Rattus norvegicus, Cyprinus carpio, Papio ursinus, Schistosoma japonicum, Oncorhynchus keta, Spodoptera frugiperda [Dufour 1987, Mason 1986a, Aranishi 1997, Coetzer 1995, Reddy 1992, Day 1995, Yamashita 1990, Pike 1992, Johnson 2005, Hsu 2009]
- trans-epoxysuccinyl-L-leucylamido-(4-guanidino)butane (95% inhibition at 0.01 mM); Aphis gossypii [Deraison 2004]
- trans-epoxysuccinyl-L-leucylamido-(4-guanidino)butane (i.e. E-64, in vivo, the inhibitor is transported to the liver cytosol in the free form in the blood and permeated into the lysosomes, where it binds to, and inactivates the enzyme); Rattus norvegicus [Aranishi 1997]
- trans-epoxysuccinyl-L-leucylamido-(4-guanidino)butane (i.e. E-64, irreversible); Homo sapiens [Fujishima 1997]
- YFLLR (0.05 mM, 30% inhibition); Homo sapiens [Brinker 2000]
- YFLTF (0.05 mM, 29% inhibition); Homo sapiens [Brinker 2000]
- YKLLR (0.05 mM, 72% inhibition); Homo sapiens [Brinker 2000]
- YLLFW (0.05 mM, 37% inhibition); Homo sapiens [Brinker 2000]
- YLYLF (0.05 mM, 40% inhibition); Homo sapiens [Brinker 2000]
- YWFTF (0.05 mM, 43% inhibition); Homo sapiens [Brinker 2000]
- YWLLR (0.05 mM, 73% inhibition); Homo sapiens [Brinker 2000]
- YWYYL (0.05 mM, 20% inhibition); Homo sapiens [Brinker 2000]
- YYLLR (0.05 mM, 56% inhibition); Homo sapiens [Brinker 2000]
- Z-Phe-Phe-CH2F (i.e. inhibitor I, blocks sea urchin embryogenesis. Complete arrest of cell division is obtained when the embryos are incubated with 100 microM of inhibitor I); Tetrapygus niger [Morin 2008]
- Z-Phe-Tyr-CHO (specifically inhibits cathepsin L); Mus musculus [Savalas 2011]
- Zn(CH3COO)2; Cyprinus carpio [Aranishi 1997]
- Zn2+ (1 mM, complete loss of activity); Apostichopus japonicus [Zhu 2008a]
- Zn2+ (10% residual activity at 1 mM); Hypophthalmichthys molitrix [Liu 2006b]
- Zn2+ (14.75% residual activity at 5 mM); Misgurnus mizolepis [Ahn 2010]
- ZnCl2; Paramecium tetraurelia [V÷lkel 1996]

Ki:
- inhibition kinetics; Leishmania mexicana [de Sousa 2015]
- inhibition kinetics of collagen with cathepsin L, overview; Homo sapiens [Korenc 2015]
- 0.00000000149 mM for p41-fragment-human (substrate: benzyloxycarbonyl-Phe-Arg-4-methylcoumarin-7-amide, production rate of 7-amino-4-methylcoumarin measured, excitation and emission wavelengths of 370 and 460 nm, pseudo first order reaction conditions (inhibitor concentration at least 10-fold higher than enzyme concentration)); Mus musculus [Mihelic 2008]
- 0.0000000018 mM for chagasin mutant T31A/T32A; Homo sapiens [dos Reis 2008]
- 0.0000000027 mM for chagasin mutant T32Y; Homo sapiens [dos Reis 2008]
- 0.0000000039 mM for chagasin mutant T31A; Homo sapiens [dos Reis 2008]
- 0.0000000049 mM for chagasin mutant T31S; Homo sapiens [dos Reis 2008]
- 0.00000000552 mM for p41-fragment-human (wild-type, substrate: benzyloxycarbonyl-Phe-Arg-4-methylcoumarin-7-amide, production rate of 7-amino-4-methylcoumarin measured, excitation and emission wavelengths of 370 and 460 nm, pseudo first order reaction conditions (inhibitor concentration at least 10-fold higher than enzyme concentration)); Homo sapiens [Mihelic 2008]
- 0.0000000068 mM for chagasin mutant T31Y; Homo sapiens [dos Reis 2008]
- 0.0000000072 mM for fragment p41 of major histocompatibility complex class II-associated invariant chain (pH 6.0, 25°C); Mus musculus [Mihelic 2008]
- 0.00000000722 mM for p41-fragment-mouse (substrate: benzyloxycarbonyl-Phe-Arg-4-methylcoumarin-7-amide, production rate of 7-amino-4-methylcoumarin measured, excitation and emission wavelengths of 370 and 460 nm, pseudo first order reaction conditions (inhibitor concentration at least 10-fold higher than enzyme concentration)); Mus musculus [Mihelic 2008]
- 0.0000000073 mM for chagasin; Homo sapiens [dos Reis 2008]
- 0.0000000097 mM for chagasin mutant T31V; Homo sapiens [dos Reis 2008]
- 0.0000000101 mM for fragment p41 of major histocompatibility complex class II-associated invariant chain (pH 6.0, 25°C); Homo sapiens [Mihelic 2008]
- 0.0000000101 mM for p41-fragment-human (G139R mutant, substrate: benzyloxycarbonyl-Phe-Arg-4-methylcoumarin-7-amide, production rate of 7-amino-4-methylcoumarin measured, excitation and emission wavelengths of 370 and 460 nm, pseudo first order reaction conditions (inhibitor concentration at least 10-fold higher than enzyme concentration)); Homo sapiens [Mihelic 2008]
- 0.000000014 mM for chagasin mutant T32A; Homo sapiens [dos Reis 2008]
- 0.00000002 mM for chagasin mutant T32V; Homo sapiens [dos Reis 2008]
- 0.000000032 mM for chagasin mutant T32S; Homo sapiens [dos Reis 2008]
- 0.000000045 mM for chagasin mutant P30A; Homo sapiens [dos Reis 2008]
- 0.00000005 mM for cystatin A (0.1 M acetate pH 5.5, 1 mM EDTA, 2 mM dithiothreitol, 100 mg/ml bovine serum albumin, 10 min); Homo sapiens [Cheng 2006]
- 0.00000005 mM for cystatin B (0.1 M acetate pH 5.5, 1 mM EDTA, 2 mM dithiothreitol, 100 mg/ml bovine serum albumin, 10 min); Homo sapiens [Cheng 2006]
- 0.00000008 mM for cystatin C (0.1 M acetate pH 5.5, 1 mM EDTA, 2 mM dithiothreitol, 100 mg/ml bovine serum albumin, 10 min); Homo sapiens [Cheng 2006]
- 0.00000012 mM for cathepsin L propeptide (pH 5.5, room temperature); Homo sapiens [Guay 2000]
- 0.00000014 mM for thyroglobulin type-1 domain (0.1 M sodium acetate, 1 mM EDTA, 24°C); Homo sapiens [Meh 2005]
- 0.00000019 mM for cystatin E/M (50 mM sodium acetate, 1 mM dithiothreitol, pH 5.0, 24°C); Spodoptera frugiperda [Johnson 2005]
- 0.00000021 mM for cystatin A (50 mM sodium acetate, 1 mM dithiothreitol, pH 5.0, 24°C); Spodoptera frugiperda [Johnson 2005]
- 0.00000021 mM for cystatin F (50 mM sodium acetate, 1 mM dithiothreitol, pH 5.0, 24°C); Spodoptera frugiperda [Johnson 2005]
- 0.00000027 mM for cystatin SN (50 mM sodium acetate, 1 mM dithiothreitol, pH 5.0, 24°C); Spodoptera frugiperda [Johnson 2005]
- 0.00000043 mM for naphthalene-2-carboxylic acid ((S)-2-naphthalen-2-yl-1-[(S)-3-oxo-1-(pyridine-2-sulfonyl)azepan-4-ylcarbamoyl]ethyl)amide; Homo sapiens [Marquis 2005]
- 0.00000046 mM for cathepsin S propeptide (pH 5.5, room temperature); Homo sapiens [Guay 2000]
- 0.00000046 mM for cystatin B (50 mM sodium acetate, 1 mM dithiothreitol, pH 5.0, 24°C); Spodoptera frugiperda [Johnson 2005]
- 0.00000049 mM for cystatin F (0.1 M acetate pH 5.5, 1 mM EDTA, 2 mM dithiothreitol, 100 mg/ml bovine serum albumin, 10 min); Homo sapiens [Cheng 2006]
- 0.00000051 mM for cystatin SA (50 mM sodium acetate, 1 mM dithiothreitol, pH 5.0, 24°C); Spodoptera frugiperda [Johnson 2005]
- 0.00000057 mM for benzofuran-2-carboxylic acid ((S)-1-[3-oxo-1-(pyridine-2-sulfonyl)azepan-4-ylcarbamoyl]-2-naphthylen-2-yl)amide; Homo sapiens [Marquis 2005]
- 0.00000059 mM for trans-epoxysuccinyl-L-leucylamido-(4-guanidino)butane (50 mM sodium acetate, 1 mM dithiothreitol, pH 5.0, 24°C); Spodoptera frugiperda [Johnson 2005]
- 0.0000006 mM for Phe-Tyr-(OBut)-COCHO (pH and temperature not specified in the publication); Homo sapiens [Shenoy 2011]
- 0.0000007 mM for testican-1; Homo sapiens [Bocock 2003]
- 0.000000825 mM for chagasin mutant W93A; Homo sapiens [dos Reis 2008]
- 0.0000014 mM for naphthoic-1-carboxylic acid ((S)-1-[3-oxo-1-(pyridine-2-sulfonyl)azepan-4-ylcarbamoyl]-3-methyl-butyl)amide; Homo sapiens [Marquis 2005]
- 0.0000017 mM for benzofuran-2-carboxylic acid ((S)-1-[3-oxo-1-(pyridine-2-sulfonyl)azepan-4-ylcarbamoyl]-2-phenyl-ethyl)amide; Homo sapiens [Marquis 2005]
- 0.00000178 mM for cystatin M/E (0.1 M acetate pH 5.5, 1 mM EDTA, 2 mM dithiothreitol, 100 mg/ml bovine serum albumin, 10 min); Homo sapiens [Cheng 2006]
- 0.0000022 mM for azepanone; Homo sapiens [Marquis 2005]
- 0.0000022 mM for chagasin mutant deltaT31-T32; Homo sapiens [dos Reis 2008]
- 0.0000026 mM for cathepsin K propeptide (pH 5.5, room temperature); Homo sapiens [Guay 2000]
- 0.00000281 mM for cystatin D (0.1 M acetate pH 5.5, 1 mM EDTA, 2 mM dithiothreitol, 100 mg/ml bovine serum albumin, 10 min); Homo sapiens [Cheng 2006]
- 0.000005 mM for quinoline-2-carboxylic acid ((S)-1-[3-oxo-1-(pyridine-2-sulfonyl)azepan-4-ylcarbamoyl]-3-methyl-butyl)amide; Homo sapiens [Marquis 2005]
- 0.0000065 mM for cystatin D (50 mM sodium acetate, 1 mM dithiothreitol, pH 5.0, 24°C); Spodoptera frugiperda [Johnson 2005]
- 0.0000082 mM for quinoline-8-carboxylic acid ((S)-1-[3-oxo-1-(pyridine-2-sulfonyl)azepan-4-ylcarbamoyl]-3-methyl-butyl)amide; Homo sapiens [Marquis 2005]
- 0.000013 mM for (2S,3S)-dibenzyl-1-[1-[N-(tert-butoxycarbonyl)-(S)-leucyl]-(S)-aziridine-2-carbonyl]aziridine-2,3-dicarboxylate; Homo sapiens [Vicik 2006]
- 0.000019 mM for biphenyl-4-yl-acetylmethylcysteine-D-Arg-Phe-N-(2-phenylethyl)amide (pH 5.5, 25°C); Homo sapiens [Chowdhury 2002]
- 0.000019 mM for biphenylacetyl-MCys-D-Arg-Phe-N-phenylethyl (pH and temperature not specified in the publication); Homo sapiens [Shenoy 2009]
- 0.000021 mM for biphenyl-4-yl-acetylcysteine-D-Arg-Phe-N-(2-phenylethyl)amide (pH 5.5, 25°C); Homo sapiens [Chowdhury 2002]
- 0.000023 mM for biphenylacetyl-(N6-biphenylacetyl)-Lys-D-Arg-Tyr-N-phenylethyl (pH and temperature not specified in the publication); Homo sapiens [Shenoy 2009]
- 0.000045 mM for biphenyl-4-yl-acetylcysteine-D-Arg-Tyr-N-(2-phenylethyl)amide (pH 5.5, 25°C); Homo sapiens [Chowdhury 2002]
- 0.000067 mM for biphenyl-4-yl-acetylcysteine-D-Arg-Trp-N-(2-phenylethyl)amide (pH 5.5, 25°C); Homo sapiens [Chowdhury 2002]
- 0.00007 mM for biphenyl-4-yl-acetylmethylcysteine-D-Arg-Phe-Phe-NH2 (pH 5.5, 25°C); Homo sapiens [Chowdhury 2002]
- 0.00012 mM for N-[(benzyloxy)carbonyl]-4-(thiophen-2-yl)-L-phenylalanyl-L-lysinamide (100 mM phosphate buffer, pH 6.0, 2 mM EDTA, temperature not specified in the publication); Homo sapiens [Torkar 2013]
- 0.00013 mM for RKLLW-NH2 (pH 5.5, 37°C); Homo sapiens [Brinker 2000]
- 0.00014 mM for agathisflavone (pH 6.5, 25°C); Leishmania mexicana [de Sousa 2015]
- 0.00017 mM for biphenyl-4-yl-acetylcysteine-D-Arg-Phe-Phe-NH2 (pH 5.5, 25°C); Homo sapiens [Chowdhury 2002]
- 0.0002 mM for biphenyl-4-yl-acetylmethylcysteine-D-Orn-Phe-N-(2-phenylethyl)amide (pH 5.5, 25°C); Homo sapiens [Chowdhury 2002]
- 0.0002 mM for ortho-aminobenzoic acid-VLFEKKVYLQ-N-[2,4-dinitrophenyl]ethylenediamine (at 37°C, in 0.1 M sodium acetate buffer, pH 5.5); Homo sapiens [Coppini 2010]
- 0.00021 mM for biphenyl-4-yl-acetylcysteine-D-Arg-Abu-N-(2-phenylethyl)amide (pH 5.5, 25°C); Homo sapiens [Chowdhury 2002]
- 0.00021 mM for biphenyl-4-yl-acetylmethylcysteine-D-Arg-Phe-N-(3-phenylpropyl)amide (pH 5.5, 25°C); Homo sapiens [Chowdhury 2002]
- 0.00024 mM for biphenyl-4-yl-acetylmethylcysteine-D-Arg-Met-N-(2-phenylethyl)amide (pH 5.5, 25°C); Homo sapiens [Chowdhury 2002]
- 0.00027 mM for biphenyl-4-yl-acetylmethylcysteine-D-Arg-Leu-N-(2-phenylethyl)amide (pH 5.5, 25°C); Homo sapiens [Chowdhury 2002]
- 0.00039 mM for N-[(2R)-2-[[(benzyloxy)carbonyl]amino]-2-(3a,7a-dihydro-1H-indol-3-ylamino)acetyl]-L-phenylalanyl-L-lysinamide (100 mM phosphate buffer, pH 6.0, 2 mM EDTA, temperature not specified in the publication); Homo sapiens [Torkar 2013]
- 0.0004 mM for (2R,3R)-dibenzyl-1-[N-(tert-butoxycarbonyl)-(S)-leucyl-(S)-prolyl]-aziridine-2,3-dicarboxylate; Homo sapiens [Vicik 2006]
- 0.00045 mM for N-[(2R)-2-[[(benzyloxy)carbonyl]amino]-2-(propan-2-ylamino)acetyl]-L-phenylalanyl-L-lysinamide (100 mM phosphate buffer, pH 6.0, 2 mM EDTA, temperature not specified in the publication); Homo sapiens [Torkar 2013]
- 0.00049 mM for biphenyl-4-yl-acetylnorvaline-D-Arg-Phe-N-(2-phenylethyl)amide (pH 5.5, 25°C); Homo sapiens [Chowdhury 2002]
- 0.000511 mM for biphenylacetyl-(N6-biphenylacetyl)Lys-D-Arg-Phe-N-phenylethyl (pH and temperature not specified in the publication); Homo sapiens [Shenoy 2009]
- 0.00073 mM for tetrahydrorobustaflavone (pH 6.5, 25°C); Leishmania mexicana [de Sousa 2015]
- 0.00074 mM for N-[(2R)-2-[[(benzyloxy)carbonyl]amino]-2-[(2-carbamimidamidoethyl)amino]acetyl]-L-phenylalanyl-L-lysinamide (100 mM phosphate buffer, pH 6.0, 2 mM EDTA, temperature not specified in the publication); Homo sapiens [Torkar 2013]
- 0.00089 mM for N-[(2R)-2-[(3-aminopropyl)amino]-2-[[(benzyloxy)carbonyl]amino]acetyl]-L-phenylalanyl-L-lysinamide (100 mM phosphate buffer, pH 6.0, 2 mM EDTA, temperature not specified in the publication); Homo sapiens [Torkar 2013]
- 0.00093 mM for biphenyl-4-yl-acetylmethylcysteine-Gly-Phe-Phe-NH2 (pH 5.5, 25°C); Homo sapiens [Chowdhury 2002]
- 0.00097 mM for 1,4-anhydro-3-[[(2S)-2-[([3-chloro-4-[(methylsulfonyl)amino]phenyl]carbonyl)amino]-3-(1-methylcyclopentyl)propanoyl]amino]-3,5,6-trideoxy-L-glycero-hex-2-ulose (100 mM sodium acetate, 1 mM EDTA, 1 mM DTT, 0.1% PEG 4000, pH 5.5); Homo sapiens [Ayesa 2009]

References:
[Crawford 1988] Crawford, C.; Mason, R.W.; Wikstrom, P.; Shaw, E. The design of peptidyldiazomethane inhibitors to distinguish between the cysteine proteinases calpain II, cathepsin L and cathepsin B (1988), Biochem. J., 253, 751-758.
[McDonald 1988] McDonald, J.K.; Kadkhodayan, S. Cathepsin L: a latent proteinase in guinea pig sperm (1988), Biochem. Biophys. Res. Commun., 151, 827-835.
[Hiwasa 1988] Hiwasa, T.; Sakiyama, S.; Yokoyama, S.; Ha, J.M.; Fujita, J.; Noguchi, S.; Bando, Y.; Kominami, E.; Katunuma, N. Inhibition of cathepsin L-induced degradation of epidermal growth factor receptors by c-Ha-ras gene products (1988), Biochem. Biophys. Res. Commun., 151, 78-85.
[Dufour 1987] Dufour, E.; Obled, A.; Valin, C.; Bechet, D.; Ribadeau-Dumas, B.; Huet, J.C. Purification and amino acid sequence of chicken liver cathepsin L (1987), Biochemistry, 26, 5689-5695.
[Mason 1986a] Mason, R.W. Species variants of cathepsin L and their immunological identification (1986), Biochem. J., 240, 285-288.
[Mason 1984] Mason, R.W.; Taylor, M.A.J.; Etherington, D.J. The purification and properties of cathepsin L from rabbit liver (1984), Biochem. J., 217, 209-217.
[Aranishi 1997] Aranishi, F.; Ogata, H.; Hara, K.; Osatomi, K.; Ishihara, T.M. Purification and characterization of cathepsin L from hepatopancreas of carp Cyprinus carpio (1997), Comp. Biochem. Physiol. B, 118, 531-537.
[Okitani 1980] Okitani, A.; Matsukura, U.; Kato, H.; Fujimaki, M. Purification and some properties of a myofibrillar protein-degrading protease, cathepsin L, from rabbit skeletal muscle (1980), J. Biochem., 87, 1133-1143.
[Kirschke 1977] Kirschke, H.; Langner, J.; Wiederanders, B.; Ansorge, S.; Bohley, P. Cathepsin L. A new proteinase from rat-liver lysosomes (1977), Eur. J. Biochem., 74, 293-301.
[Coetzer 1995] Coetzer, T.H.T.; Dennehy, K.M.; Pike, R.N.; Dennison, C. Baboon (Papio ursinus) cathepsin L: purification, characterization and comparison with human and sheep cathepsin L (1995), Comp. Biochem. Physiol. B, 112, 429-439.
[Fujishima 1997] Fujishima, A.; Imai, Y.; Nomura, T.; Fujisawa, Y.; Yamamoto, Y.; Sugawara, T. The crystal structure of human cathepsin L complexed with E-64 (1997), FEBS Lett., 407, 47-50.
[V÷lkel 1996] V÷lkel, H.; Kurz, U.; Linder, J.; Klumpp, S.; Gnau, V.; Jung, G.; Schultz, J.E. Cathepsin L is an intracellular and extracellular protease in Paramecium tetraurelia. Purification, cloning, sequencing and specific inhibition by its expressed propeptide (1996), Eur. J. Biochem., 238, 198-206.
[Reddy 1992] Reddy, C.K.; Dhar, S.C. Purification and characterization of collagenolytic property of renal cathepsin L from arthritic rat (1992), Int. J. Biochem., 24, 1465-1473.
[Day 1995] Day, S.R.; Dalton, J.P.; Clough, K.A.; Leonardo, L.; Tiu, W.U.; Brindley, P.J. Characterization and cloning of the cathepsin L proteinase of Schistosoma japonicum (1995), Biochem. Biophys. Res. Commun., 217, 1-9.
[Yamashita 1990] Yamashita, M.; Konagaya, S. Purification and characterization of cathepsin I from the white muscle of chum salmon, Oncorhynchus keta (1990), Comp. Biochem. Physiol. B, 96, 247-252.
[Pike 1992] Pike, R.N.; Coetzer, T.H.T.; Dennison, C. Proteolytic active complexes of cathepsin L and a cysteine proteinase inhibitor. Purification and demonstration of their formation in vitro (1992), Arch. Biochem. Biophys., 294, 623-629.
[Raghav 1993] Raghav, N.; Singh, K.H. Effect of some steroidal & non-steroidal anti-inflammatory drugs on purified goat brain cathepsin (1993), Indian J. Med. Res., 98, 188-192.
[Hiwasa 1987] Hiwasa, T.; Yokoyama, S.; Ha, J.M.; Noguchi, S.; Sakiyama, S. c-Ha-ras gene products are potent inhibitors of cathepsin B and L (1987), FEBS Lett., 211, 23-26.
[Guay 2000] Guay, J.; Falgueyret, J.P.; Ducret, A.; Percival, M.D.; Mancini, J.A. Potency and selectivity of inhibition of cathepsin K, L and S by their respective propeptides (2000), Eur. J. Biochem., 267, 6311-6318.
[Brinker 2000] Brinker, A.; Weber, E.; Stoll, D.; Voigt, J.; Muller, A.; Sewald, N.; Jung, G.; Wiesmuller, K.H.; Bohley, P. Highly potent inhibitors of human cathepsin L identified by screening combinatorial pentapeptide amide collections (2000), Eur. J. Biochem., 267, 5085-5092.
[Bocock 2003] Bocock, J.P.; Edgell, C.J.; Marr, H.S.; Erickson, A.H. Human proteoglycan testican-1 inhibits the lysosomal cysteine protease cathepsin L (2003), Eur. J. Biochem., 270, 4008-4015.
[Chiva 2003] Chiva, C.; Barthe, P.; Codina, A.; Gairi, M.; Molina, F.; Granier, C.; Pugniere, M.; Inui, T.; Nishio, H.; Nishiuchi, Y.; Kimura, T.; Sakakibara, S.; Albericio, F.; Giralt, E. Synthesis and NMR structure of p41icf, a potent inhibitor of human cathepsin L (2003), J. Am. Chem. Soc., 125, 1508-1517.
[Chowdhury 2002] Chowdhury, S.F.; Sivaraman, J.; Wang, J.; Devanathan, G.; Lachance, P.; Qi, H.; Menard, R.; Lefebvre, J.; Konishi, Y.; Cygler, M.; Sulea, T.; Purisima, E.O. Design of noncovalent inhibitors of human cathepsin L. From the 96-residue proregion to optimized tripeptides (2002), J. Med. Chem., 45, 5321-5329.
[Johnson 2005] Johnson, G.D.; Jiang, W. Characterization of cathepsin L secreted by Sf21 insect cells (2005), Arch. Biochem. Biophys., 444, 7-14.
[Meh 2005] Meh, P.; Pavsic, M.; Turk, V.; Baici, A.; Lenarcic, B. Dual concentration-dependent activity of thyroglobulin type-1 domain of testican: specific inhibitor and substrate of cathepsin L (2005), Biol. Chem., 386, 75-83.
[Deraison 2004] Deraison, C.; Darboux, I.; Duportets, L.; Gorojankina, T.; Rahbe, Y.; Jouanin, L. Cloning and characterization of a gut-specific cathepsin L from the aphid Aphis gossypii (2004), Insect Mol. Biol., 13, 165-177.
[Cheng 2006] Cheng, T.; Hitomi, K.; van Vlijmen-Willems, I.M.; de Jongh, G.J.; Yamamoto, K.; Nishi, K.; Watts, C.; Reinheckel, T.; Schalkwijk, J.; Zeeuwen, P.L. Cystatin M/E is a high affinity inhibitor of cathepsin V and cathepsin L by a reactive site that is distinct from the legumain-binding site. A novel clue for the role of cystatin M/E in epidermal cornification (2006), J. Biol. Chem., 281, 15893-15899.
[Marquis 2005] Marquis, R.W.; James, I.; Zeng, J.; Trout, R.E.; Thompson, S.; Rahman, A.; Yamashita, D.S.; Xie, R.; Ru, Y.; Gress, C.J.; Blake, S.; Lark, M.A.; Hwang, S.M.; Tomaszek, T.; Offen, P.; Head, M.S.; Cummings, M.D.; Veber, D.F. Azepanone-based inhibitors of human cathepsin L (2005), J. Med. Chem., 48, 6870-6878.
[Vicik 2006] Vicik, R.; Busemann, M.; Gelhaus, C.; Stiefl, N.; Scheiber, J.; Schmitz, W.; Schulz, F.; Mladenovic, M.; Engels, B.; Leippe, M.; Baumann, K.; Schirmeister, T. Aziridide-based inhibitors of cathepsin L: synthesis, inhibition activity, and docking studies (2006), ChemMedChem, 1, 1126-1141.
[Shingles 2007] Shingles, J.; Lilley, C.J.; Atkinson, H.J.; Urwin, P.E. Meloidogyne incognita: molecular and biochemical characterisation of a cathepsin L cysteine proteinase and the effect on parasitism following RNAi (2007), Exp. Parasitol., 115, 114-120.
[Liu 2006b] Liu, H.; Yin, L.; Zhang, N.; Li, S.; Ma, C. Purification and characterization of cathepsin L from the muscle of silver carp (Hypophthalmichthys molitrix) (2006), J. Agric. Food Chem., 54, 9584-9591.
[Novinec 2007] Novinec, M.; Grass, R.N.; Stark, W.J.; Turk, V.; Baici, A.; Lenarcic, B. Interaction between human cathepsins K, L, and S and elastins: mechanism of elastinolysis and inhibition by macromolecular inhibitors (2007), J. Biol. Chem., 282, 7893-7902.
[Myers 2008] Myers, M.C.; Shah, P.P.; Beavers, M.P.; Napper, A.D.; Diamond, S.L.; Smith, A.B.; Huryn, D.M. Design, synthesis, and evaluation of inhibitors of cathepsin L: Exploiting a unique thiocarbazate chemotype (2008), Bioorg. Med. Chem. Lett., 18, 3646-3651.
[Ayesa 2009] Ayesa, S.; Lindquist, C.; Agback, T.; Benkestock, K.; Classon, B.; Henderson, I.; Hewitt, E.; Jansson, K.; Kallin, A.; Sheppard, D.; Samuelsson, B. Solid-phase parallel synthesis and SAR of 4-amidofuran-3-one inhibitors of cathepsin S: effect of sulfonamides P3 substituents on potency and selectivity (2009), Bioorg. Med. Chem., 17, 1307-1324.
[Zhu 2008a] Zhu, B.W.; Zhao, L.L.; Sun, L.M.; Li, D.M.; Murata, Y.; Yu, L.; Zhang, L. Purification and characterization of a cathepsin L-like enzyme from the body wall of the sea cucumber Stichopus japonicus (2008), Biosci. Biotechnol. Biochem., 72, 1430-1437.
[dos Reis 2008] dos Reis, F.C.; Smith, B.O.; Santos, C.C.; Costa, T.F.; Scharfstein, J.; Coombs, G.H.; Mottram, J.C.; Lima, A.P. The role of conserved residues of chagasin in the inhibition of cysteine peptidases (2008), FEBS Lett., 582, 485-490.
[Mihelic 2008] Mihelic, M.; Dobersek, A.; Guncar, G.; Turk, D. Inhibitory fragment from the p41 form of invariant chain can regulate activity of cysteine cathepsins in antigen presentation (2008), J. Biol. Chem., 283, 14453-14460.
[Morin 2008] Morin, V.; Sanchez, A.; Quinones, K.; Huidobro, J.G.; Iribarren, C.; Bustos, P.; Puchi, M.; Geneviere, A.M.; Imschenetzky, M. Cathepsin L inhibitor I blocks mitotic chromosomes decondensation during cleavage cell cycles of sea urchin embryos (2008), J. Cell. Physiol., 216, 790-795.
[Ito 2009] Ito, H.; Watanabe, M.; Kim, Y.T.; Takahashi, K. Inhibition of rat liver cathepsins B and L by the peptide aldehyde benzyloxycarbonyl-leucyl-leucyl-leucinal and its analogues (2009), J. Enzyme Inhib. Med. Chem., 24, 279-286.
[Huang 2009] Huang, R.; Que, X.; Hirata, K.; Brinen, L.S.; Lee, J.H.; Hansell, E.; Engel, J.; Sajid, M.; Reed, S. The cathepsin L of Toxoplasma gondii (TgCPL) and its endogenous macromolecular inhibitor, toxostatin (2009), Mol. Biochem. Parasitol., 164, 86-94.
[Shah 2008] Shah, P.P.; Myers, M.C.; Beavers, M.P.; Purvis, J.E.; Jing, H.; Grieser, H.J.; Sharlow, E.R.; Napper, A.D.; Huryn, D.M.; Cooperman, B.S.; Smith, A.B.; Diamond, S.L. Kinetic characterization and molecular docking of a novel, potent, and selective slow-binding inhibitor of human cathepsin L (2008), Mol. Pharmacol., 74, 34-41.
[Coppini 2010] Coppini, L.P.; Barros, N.M.; Oliveira, M.; Hirata, I.Y.; Alves, M.F.; Paschoalin, T.; Assis, D.M.; Juliano, M.A.; Puzer, L.; Broemme, D.; Carmona, A.K. Plasminogen hydrolysis by cathepsin S and identification of derived peptides as selective substrate for cathepsin V and cathepsin L inhibitor (2010), Biol. Chem., 391, 561-570.
[Huryn 2009] Huryn, D.M.; Smith, A.B. The identification, characterization and optimization of small molecule probes of cysteine proteases: experiences of the Penn center for molecular discovery with cathepsin B and cathepsin L (2009), Curr. Top. Med. Chem., 9, 1206-1216.
[Ahn 2010] Ahn, S.J.; Sung, J.H.; Kim, N.Y.; Lee, A.R.; Jeon, S.J.; Lee, J.S.; Kim, J.K.; Chung, J.K.; Lee, H.H. Molecular cloning, expression, and characterization of cathepsin L from mud loach (Misgurnus mizolepis) (2010), Appl. Biochem. Biotechnol., 162, 1858-1871.
[Hsu 2009] Hsu, K.F.; Wu, C.L.; Huang, S.C.; Wu, C.M.; Hsiao, J.R.; Yo, Y.T.; Chen, Y.H.; Shiau, A.L.; Chou, C.Y. Cathepsin L mediates resveratrol-induced autophagy and apoptotic cell death in cervical cancer cells (2009), Autophagy, 5, 451-460.
[Fortenberry 2010] Fortenberry, Y.M.; Brandal, S.; Bialas, R.C.; Church, F.C. Protein C inhibitor regulates both cathepsin L activity and cell-mediated tumor cell migration (2010), Biochim. Biophys. Acta, 1800, 580-590.
[Asaad 2009] Asaad, N.; Bethel, P.A.; Coulson, M.D.; Dawson, J.E.; Ford, S.J.; Gerhardt, S.; Grist, M.; Hamlin, G.A.; James, M.J.; Jones, E.V.; Karoutchi, G.I.; Kenny, P.W.; Morley, A.D.; Oldham, K.; Rankine, N.; Ryan, D.; Wells, S.L.; Wood, L.; Augustin, M.; Krapp, S.; Simader, H.; Steinbacher, S. Dipeptidyl nitrile inhibitors of Cathepsin L (2009), Bioorg. Med. Chem. Lett., 19, 4280-4283.
[Kishore Kumar 2010] Kishore Kumar, G.D.; Chavarria, G.E.; Charlton-Sevcik, A.K.; Arispe, W.M.; Macdonough, M.T.; Strecker, T.E.; Chen, S.E.; Siim, B.G.; Chaplin, D.J.; Trawick, M.L.; Pinney, K.G. Design, synthesis, and biological evaluation of potent thiosemicarbazone based cathepsin L inhibitors (2010), Bioorg. Med. Chem. Lett., 20, 1415-1419.
[Cardenas-Lopez 2009] Cardenas-Lopez, J.; Haard, N. Identification of a cysteine proteinase from Jumbo squid (Dosidicus gigas) hepatopancreas as cathepsin L (2009), Food Chem., 112, 442-447.
[Higgins 2010] Higgins, W.J.; Fox, D.M.; Kowalski, P.S.; Nielsen, J.E.; Worrall, D.M. Heparin enhances serpin inhibition of the cysteine protease cathepsin L (2010), J. Biol. Chem., 285, 3722-3729.
[Shenoy 2009] Shenoy, R.T.; Chowdhury, S.F.; Kumar, S.; Joseph, L.; Purisima, E.O.; Sivaraman, J. A combined crystallographic and molecular dynamics study of cathepsin L retrobinding inhibitors (2009), J. Med. Chem., 52, 6335-6346.
[Savalas 2011] Savalas, L.R.; Gasnier, B.; Damme, M.; Luebke, T.; Wrocklage, C.; Debacker, C.; Jezegou, A.; Reinheckel, T.; Hasilik, A.; Saftig, P.; Schroeder, B. Disrupted in renal carcinoma 2 (DIRC2), a novel transporter of the lysosomal membrane, is proteolytically processed by cathepsin L (2011), Biochem. J., 439, 113-128.
[Shenoy 2011] Shenoy, R.T.; Sivaraman, J. Structural basis for reversible and irreversible inhibition of human cathepsin L by their respective dipeptidyl glyoxal and diazomethylketone inhibitors (2011), J. Struct. Biol., 173, 14-19.
[Janoir 2007] Janoir, C.; Pechine, S.; Grosdidier, C.; Collignon, A. Cwp84, a surface-associated protein of Clostridium difficile, is a cysteine protease with degrading activity on extracellular matrix proteins (2007), J. Bacteriol., 189, 7174-7180.
[Torkar 2013] Torkar, A.; Lenarcic, B.; Lah, T.; Dive, V.; Devel, L. Identification of new peptide amides as selective cathepsin L inhibitors: the first step towards selective irreversible inhibitors? (2013), Bioorg. Med. Chem. Lett., 23, 2968-2973.
[Lee 2012] Lee, A.R.; Bak, H.J.; Kim, N.Y.; Kim, M.S.; Go, H.J.; Han, J.W.; Ahn, S.J.; Park, N.G.; Chung, J.K.; Lee, H.H. Cloning, heterologous expression, and enzymatic characterization of cathepsin L from starfish (Asterina pectinifera) (2012), Biosci. Biotechnol. Biochem., 76, 2342-2346.
[Zhong 2012] Zhong, C.; Cai, Q.; Liu, G.; Sun, L.; Hara, K.; Su, W.; Cao, M. Purification and characterisation of cathepsin L from the skeletal muscle of blue scad (Decapterus maruadsi) and comparison of its role with myofibril-bound serine proteinase in the degradation of myofibrillar proteins (2012), Food Chem., 133, 1560-1568.
[Tamhane 2016] Tamhane, T.; Lllukkumbura, R.; Lu, S.; Maelandsmo, G.M.; Haugen, M.H.; Brix, K. Nuclear cathepsin L activity is required for cell cycle progression of colorectal carcinoma cells (2016), Biochimie, 122, 208-218 .
[Dana 2019] Dana, D.; Garcia, J.; Bhuiyan, A.I.; Rathod, P.; Joo, L.; Novoa, D.A.; Paroly, S.; Fath, K.R.; Chang, E.J.; Pathak, S.K. Cell penetrable, clickable and tagless activity-based probe of human cathepsin L (2019), Bioorg. Chem., 85, 505-514 .
[de Sousa 2015] de Sousa, L.R.; Wu, H.; Nebo, L.; Fernandes, J.B.; da Silva, M.F.; Kiefer, W.; Schirmeister, T.; Vieira, P.C. Natural products as inhibitors of recombinant cathepsin L of Leishmania mexicana (2015), Exp. Parasitol., 156, 42-48 .
[Korenc 2015] Korenc, M.; Lenarcic, B.; Novinec, M. Human cathepsin L, a papain-like collagenase without proline specificity (2015), FEBS J., 282, 4328-4340 .
[Shen 2015] Shen, J.D.; Cai, Q.F.; Yan, L.J.; Du, C.H.; Liu, G.M.; Su, W.J.; Ke, C.; Cao, M.J. Cathepsin L is an immune-related protein in Pacific abalone (Haliotis discus hannai) - purification and characterization (2015), Fish Shellfish Immunol., 47, 986-995 .
[Ma 2019] Ma, C.; Liang, K.; Tang, L.; He, S.; Liu, X.; He, M.; Li, Y. Identification and characteristics of a cathepsin L-like cysteine protease from Clonorchis sinensis (2019), Parasitol. Res., 118, 829-835 .